# Atosiban acetate
KEGG drug D07475
Also called: Tractocile (TN)

Properties:
Formula: C43H67N11O12S2. C2H4O2
Exact mass: 1053.4623
Mol weight: 1054.25

Efficacy:
Antihyperlipidemic, Oxytocin receptor antagonist

Targets:
OXTR

Pathways of the targets:
Calcium signaling pathway (hsa04020)
Neuroactive ligand-receptor interaction (hsa04080)

Classification:
Anatomical Therapeutic Chemical (ATC) classification > G GENITO URINARY SYSTEM AND SEX HORMONES > G02 OTHER GYNECOLOGICALS > G02C OTHER GYNECOLOGICALS > G02CX Other gynecologicals > G02CX01 Atosiban
Target-based classification of drugs > G Protein-coupled receptors > Rhodopsin family > Oxytocin > OXTR
New drug approvals in Europe [br08329.html] > European public assessment reports (EPAR) authorised medicine

Comment:
ATC code: G02CX01
Chemical structure group: DG02835

Cross-references:
PubChem: 51091802
LigandBox: D07475
